nitrosuccinate lyase
Rhea reaction RHEA:69044

Enzyme classification: EC 4.3.99.5, nitrosuccinate lyase
Equation: 2-nitrobutanedioate = fumarate + nitrite + H(+)
Participants:
- 2-nitrobutanedioate: CHEBI:180682; formula C4H3NO6, charge -2; SMILES O=C([O-])C[C@@H](C(=O)[O-])[N+](=O)[O-]
- fumarate [fumarate(2−)]: CHEBI:29806; formula C4H2O4, charge -2; SMILES O=C([O-])/C=C/C(=O)[O-]
- nitrite: CHEBI:16301; formula NO2, charge -1; SMILES O=N[O-]
- H(+) [hydron]: CHEBI:15378; formula H, charge 1; SMILES [H+]
Reaction SMILES (left to right): O=C([O-])C[C@@H](C(=O)[O-])[N+](=O)[O-]>>O=C([O-])/C=C/C(=O)[O-].O=N[O-].[H+]
Status: approved, chemically balanced.

Enzymes curated in Swiss-Prot (2 proteins, 2 organisms):
- Streptomyces cremeus: creD, Nitrosuccinate lyase (A0A0K2JL82; physiological direction left-to-right; experimental; PMID:26689788, PMID:29505698)
- Streptomyces davaonensis (strain DSM 101723 / JCM 4913 / KCC S-0913 / 768): BN159_4421, Nitrosuccinate lyase (K4R6W4; experimental; PMID:30120394)

Literature: PMID:26689788, PMID:30120394
